Organism: Mus musculus

Ligands in cell-cell communication lists:
1. Urea: listed by MEBOCOST; metabolite transporter

Receptor: Slc14a1
Protein name: Urea transporter 1